OptFlux repository model iVW583: Valine, leucine and isoleucine degradation
Organism: an organism that the file does not name
56 reactions and 34 genes.

1. 3-hydroxyisobutyrate dehydrogenase (750), EC 1.1.1.31
   HISOBUTYRATE + NAD => MMALONATESAL + NADH  (cytoplasm)
   Genes: Contig1877.orf2

2. 3-hydroxyacyl-CoA dehydrogenase (751), EC 1.1.1.35
   HISOBUTYRATE + NAD <=> MMALONATESAL + NADH  (cytoplasm)
   Genes: Contig1046.orf3

3. 3-methyl-2-oxobutanoate dehydrogenase (753), EC 1.2.4.4
   LIPO + MOP => 3MBUTLIPO + CO2  (cytoplasm)
   Genes: Contig1820.orf6

4. 3-methyl-2-oxobutanoate dehydrogenase (754), EC 1.2.4.4
   LIPO + OXOMETHYLPENTANOATE => 2MBUTLIPO + CO2  (cytoplasm)
   Genes: Contig1820.orf6

5. 3-methyl-2-oxobutanoate dehydrogenase (755), EC 1.2.4.4
   LIPO + MOP => 3MBUTLIPO + CO2  (cytoplasm)
   Genes: Contig1937.orf1

6. 3-methyl-2-oxobutanoate dehydrogenase (756), EC 1.2.4.4
   LIPO + OXOMETHYLPENTANOATE => 2MBUTLIPO + CO2  (cytoplasm)
   Genes: Contig1937.orf1

7. isovaleryl-CoA dehydrogenase (757), EC 1.3.99.10
   3MBUTCOA + FAD <=> FADH2 + MCROTCOA  (cytoplasm)
   Genes: Contig1585.orf2

8. isovaleryl-CoA dehydrogenase (758), EC 1.3.99.10
   3MBUTCOA + FAD <=> FADH2 + MCROTCOA  (cytoplasm)
   Genes: Contig1653.orf5

9. isovaleryl-CoA dehydrogenase (759), EC 1.3.99.10
   3MBUTCOA + FAD <=> FADH2 + MCROTCOA  (cytoplasm)
   Genes: Contig1703.orf1

10. isovaleryl-CoA dehydrogenase (760), EC 1.3.99.10
   3MBUTCOA + FAD <=> FADH2 + MCROTCOA  (cytoplasm)
   Genes: Contig1703.orf6

11. isovaleryl-CoA dehydrogenase (761), EC 1.3.99.10
   3MBUTCOA + FAD <=> FADH2 + MCROTCOA  (cytoplasm)
   Genes: Contig1731.orf4

12. isovaleryl-CoA dehydrogenase (762), EC 1.3.99.10
   3MBUTCOA + FAD <=> FADH2 + MCROTCOA  (cytoplasm)
   Genes: Contig1788.orf5

13. isovaleryl-CoA dehydrogenase (763), EC 1.3.99.10
   3MBUTCOA + FAD <=> FADH2 + MCROTCOA  (cytoplasm)
   Genes: Contig1932.orf4

14. isovaleryl-CoA dehydrogenase (764), EC 1.3.99.10
   3MBUTCOA + FAD <=> FADH2 + MCROTCOA  (cytoplasm)
   Genes: Contig1939.orf4

15. isovaleryl-CoA dehydrogenase (765), EC 1.3.99.10
   3MBUTCOA + FAD <=> FADH2 + MCROTCOA  (cytoplasm)
   Genes: Contig2128.orf10

16. acyl-CoA dehydrogenase (766), EC 1.3.99.3
   2MBUTCOA + MK => 2MBECOA + MKH2  (cytoplasm)
   Genes: Contig1939.orf4

17. enoyl-CoA hydratase (784), EC 4.2.1.17
   2MBECOA => HMBUTCOA  (cytoplasm)
   Genes: Contig1382.orf3

18. 3-hydroxyacyl-CoA dehydrogenase (752), EC 1.1.1.35
   HMBUTCOA + NAD <=> MAACCOA + NADH  (cytoplasm)
   Genes: Contig1046.orf3

19. acetyl-CoA acetyltransferase (772), EC 2.3.1.16
   COA + MAACCOA => ACCOA + PROPIONYLCOA  (cytoplasm)
   Genes: Contig1046.orf2

20. acetyl-CoA acetyltransferase (773), EC 2.3.1.16
   COA + MAACCOA => ACCOA + PROPIONYLCOA  (cytoplasm)
   Genes: Contig1323.orf1

21. acetyl-CoA acetyltransferase (774), EC 2.3.1.16
   COA + MAACCOA => ACCOA + PROPIONYLCOA  (cytoplasm)
   Genes: Contig1551.orf3

22. acetyl-CoA acetyltransferase (775), EC 2.3.1.16
   COA + MAACCOA => ACCOA + PROPIONYLCOA  (cytoplasm)
   Genes: Contig1642.orf4

23. acetyl-CoA acetyltransferase (776), EC 2.3.1.16
   COA + MAACCOA => ACCOA + PROPIONYLCOA  (cytoplasm)
   Genes: Contig1790.orf2

24. acetyl-CoA acetyltransferase (777), EC 2.3.1.16
   COA + MAACCOA => ACCOA + PROPIONYLCOA  (cytoplasm)
   Genes: Contig2036.orf5

25. acetyl-CoA acetyltransferase (778), EC 2.3.1.16
   COA + MAACCOA => ACCOA + PROPIONYLCOA  (cytoplasm)
   Genes: Contig2123.orf15

26. acetyl-CoA acetyltransferase (779), EC 2.3.1.16
   COA + MAACCOA => ACCOA + PROPIONYLCOA  (cytoplasm)
   Genes: Contig2124.orf2

27. acetyl-CoA acetyltransferase (780), EC 2.3.1.16
   COA + MAACCOA => ACCOA + PROPIONYLCOA  (cytoplasm)
   Genes: Contig2144.orf14

28. enoyl-CoA hydratase (786), EC 4.2.1.17
   2MBECOA => HMBUTCOA  (cytoplasm)
   Genes: Contig1629.orf2

29. enoyl-CoA hydratase (788), EC 4.2.1.17
   2MBECOA => HMBUTCOA  (cytoplasm)
   Genes: Contig1677.orf2

30. enoyl-CoA hydratase (790), EC 4.2.1.17
   2MBECOA => HMBUTCOA  (cytoplasm)
   Genes: Contig1678.orf3

31. enoyl-CoA hydratase (792), EC 4.2.1.17
   2MBECOA => HMBUTCOA  (cytoplasm)
   Genes: Contig1788.orf3

32. enoyl-CoA hydratase (794), EC 4.2.1.17
   2MBECOA => HMBUTCOA  (cytoplasm)
   Genes: Contig1903.orf9

33. enoyl-CoA hydratase (796), EC 4.2.1.17
   2MBECOA => HMBUTCOA  (cytoplasm)
   Genes: Contig1939.orf7

34. enoyl-CoA hydratase (798), EC 4.2.1.17
   2MBECOA => HMBUTCOA  (cytoplasm)
   Genes: Contig2028.orf5

35. enoyl-CoA hydratase (800), EC 4.2.1.17
   2MBECOA => HMBUTCOA  (cytoplasm)
   Genes: Contig2128.orf25

36. enoyl-CoA hydratase (802), EC 4.2.1.17
   2MBECOA => HMBUTCOA  (cytoplasm)
   Genes: Contig657.orf1

37. enoyl-CoA hydratase (804), EC 4.2.1.17
   2MBECOA => HMBUTCOA  (cytoplasm)
   Genes: Contig968.orf1

38. acyl-CoA dehydrogenase (767), EC 1.3.99.3
   3MBUTCOA + MK => MCROTCOA + MKH2  (cytoplasm)
   Genes: Contig1939.orf4

39. acyl-CoA dehydrogenase (768), EC 1.3.99.3
   IBUTCOA + MK => MACRCOA + MKH2  (cytoplasm)
   Genes: Contig1939.orf4

40. enoyl-CoA hydratase (785), EC 4.2.1.17
   MACRCOA => HIBUTCOA  (cytoplasm)
   Genes: Contig1382.orf3

41. enoyl-CoA hydratase (787), EC 4.2.1.17
   MACRCOA => HIBUTCOA  (cytoplasm)
   Genes: Contig1629.orf2

42. enoyl-CoA hydratase (789), EC 4.2.1.17
   MACRCOA => HIBUTCOA  (cytoplasm)
   Genes: Contig1677.orf2

43. enoyl-CoA hydratase (791), EC 4.2.1.17
   MACRCOA => HIBUTCOA  (cytoplasm)
   Genes: Contig1678.orf3

44. enoyl-CoA hydratase (793), EC 4.2.1.17
   MACRCOA => HIBUTCOA  (cytoplasm)
   Genes: Contig1788.orf3

45. enoyl-CoA hydratase (795), EC 4.2.1.17
   MACRCOA => HIBUTCOA  (cytoplasm)
   Genes: Contig1903.orf9

46. enoyl-CoA hydratase (797), EC 4.2.1.17
   MACRCOA => HIBUTCOA  (cytoplasm)
   Genes: Contig1939.orf7

47. enoyl-CoA hydratase (799), EC 4.2.1.17
   MACRCOA => HIBUTCOA  (cytoplasm)
   Genes: Contig2028.orf5

48. enoyl-CoA hydratase (801), EC 4.2.1.17
   MACRCOA => HIBUTCOA  (cytoplasm)
   Genes: Contig2128.orf25

49. enoyl-CoA hydratase (803), EC 4.2.1.17
   MACRCOA => HIBUTCOA  (cytoplasm)
   Genes: Contig657.orf1

50. enoyl-CoA hydratase (805), EC 4.2.1.17
   MACRCOA => HIBUTCOA  (cytoplasm)
   Genes: Contig968.orf1

51. acyl-CoA dehydrogenase (769), EC 1.3.99.3
   2MBUTCOA + MK => 2MBECOA + MKH2  (cytoplasm)
   Genes: Contig2128.orf10

52. acyl-CoA dehydrogenase (770), EC 1.3.99.3
   3MBUTCOA + MK => MCROTCOA + MKH2  (cytoplasm)
   Genes: Contig2128.orf10

53. acyl-CoA dehydrogenase (771), EC 1.3.99.3
   IBUTCOA + MK => MACRCOA + MKH2  (cytoplasm)
   Genes: Contig2128.orf10

54. branched-chain-amino-acid transaminase (781), EC 2.6.1.42
   GLU + MOP => AKG + LEU  (cytoplasm)
   Genes: Contig1367.orf3

55. branched-chain-amino-acid transaminase (782), EC 2.6.1.42
   GLU + OIVAL => AKG + VAL  (cytoplasm)
   Genes: Contig1367.orf3

56. branched-chain-amino-acid transaminase (783), EC 2.6.1.42
   GLU + OXOMETHYLPENTANOATE => AKG + ILE  (cytoplasm)
   Genes: Contig1367.orf3

Genes: Contig1877.orf2, Contig1046.orf3, Contig1820.orf6, Contig1937.orf1, Contig1585.orf2, Contig1653.orf5, Contig1703.orf1, Contig1703.orf6, Contig1731.orf4, Contig1788.orf5, Contig1932.orf4, Contig1939.orf4, Contig2128.orf10, Contig1046.orf2, Contig1323.orf1, Contig1551.orf3, Contig1642.orf4, Contig1790.orf2, Contig2036.orf5, Contig2123.orf15, Contig2124.orf2, Contig2144.orf14, Contig1367.orf3, Contig1382.orf3, Contig1629.orf2, Contig1677.orf2, Contig1678.orf3, Contig1788.orf3, Contig1903.orf9, Contig1939.orf7, Contig2028.orf5, Contig2128.orf25, Contig657.orf1, Contig968.orf1